Airway Surface Liquid Height, Decreased leads to Cilia Beat Frequency, Decreased
Key event relationship 2441, AOP-Wiki
Upstream event: Airway Surface Liquid Height, Decreased
Downstream event: Cilia Beat Frequency, Decreased

Taxa (evidence): Homo sapiens (high), Mus musculus (moderate), Sus scrofa (moderate)
Life stages: All life stages (high)
Sex: Mixed (moderate)

Part of:
- Oxidative stress Leading to Decreased Lung Function via CFTR dysfunction (AOP 424)

Description:
The airway surface liquid (ASL) is a liquid layer on the apical side of the respiratory epithelium, reportedly between 5 to 100 μm in depth (Widdicombe and Widdicombe, 1995), and consists of an inner aqueous periciliary liquid layer (PCL) that spans the length of cilia and the outer gel-like mucus layer. Under physiological conditions, ASL composition and height are regulated via vectorial transport of electrolytes, driven by transepithelial transport and apical secretion of Cl− by (predominantly) CFTR, resulting in passive H2O secretion and, consequently, increased ASL height. Absorption of Na+ at the apical side by ENaC and ENaC’s interaction with the basolateral Na+/K+-ATPase exchanging Na+ for K+ leads to net absorption of Na+, which in turn drives fluid absorption and therefore decreases ASL height (Althaus, 2013; Hollenhorst et al., 2011). Decreased ASL height or ASL dehydration, if not rebalanced, results in cilia collapse and thereby effectively hinders coordinated ciliary beating (Knowles and Boucher, 2002; Matsui et al., 1998; Tarran et al., 2001)

Weight of evidence:
Concurrent ASL height and CBF decreases were noted in human 3D airway epithelial cultures following exposure to cigarette smoke (Åstrand et al., 2014; Xu et al., 2015) and following the addition of large dextran molecules, low-melting point agarose or endogenous mucus (Button et al., 2012). Treatment of human airway epithelial with an ENaC inhibitor prevented the cigarette smoke effect on ASL height and CBF (Åstrand et al., 2014). In addition, treatment of cystic fibrosis airway cultures with a CFTR-modifying drug increased both ASL height and CBF (Van Goor et al., 2009).

Biological plausibility:
Boucher states that “Morphological studies of normal cultures under these steady-state conditions reveal that the 7 µm height is optimal for the extension and beating of cilia and, therefore, is physiologically suited to efficient mucociliary clearance.” (Boucher R., 2003). The link between decreased ASL height and reduced cilia beating has been established in multiple in vitro and in vivo studies (Van Goor et al., 2009; Xu et al., 2015; Zhang et al., 2014), and even though the evidence does not describe causality between these two events, this KER is biologically plausible (Button et al., 2012; Mall, 2008).

Empirical evidence:
When increasing the osmotic modulus in human bronchial epithelial cells (differentiated at the air-liquid interface) by treatment with large dextran molecules, low-melting point agarose or endogenous mucus, ASL height decreased and cilia collapsed. Although the cilia were still beating, they did not do so at their full height (Button et al., 2012).

Uncertainties and inconsistencies:
Although the empirical evidence suggests a link between decreased ASL height and reduced cilia beating, causality between the two KEs has not been proven nor has this KER been systematically examined or quantified yet.

Known modulating factors:
Unknown

Quantitative understanding:
The evidence provided here stems from studies reporting on the effects of stressors such as cigarette smoke on both ASL height and CBF. Although the empirical evidence suggests a link between decreased ASL height and reduced ciliary beating, causality between the two KEs has not been proven nor has this KER been systematically examined or quantified yet. Our quantitative understanding of this KER is therefore poor (weak).

Response-response relationship:
Osmotic compression of the ASL between 300 and 800 Pa (using large dextran molecules, endogenous mucin or low-melting point agarose) had minimal effects on cilia height or cilia beating. At osmotic pressures exceeding 800 Pa, the ASL became compressed from 7 to less than 2 µm, and cilia height decreased to approx. the same extent (consequently, cilia were not beating at full height) (Button et al., 2012).
Exposure of primary human airway epithelial cells to cigarette smoke (5 min, ca. 12 puffs at 1 puff every 30 seconds) resulted in a ca. 2-fold reduction in ASL height. CBF decreased from 4.19 ± 0.24 Hz (in air control) to 1.28 ± 0.06 Hz. Replenishment of the ASL by addition of 50 µL PBS restored CBF in air- and smoke-exposed cultures (6.04 ± 0.3 Hz vs 6.82 ± 0.37 Hz) (Xu et al., 2015).
Treatment of murine nasal septal epithelia with Sinupret, a phytomedicine, significantly increased ASL depth from 5.25±0.38 to 9.14±0.42 µm and increased the mean CBF from 1.52±0.10 to 2.05±0.15 when applied apically, from 0.99±0.04 to 1.37±0.09 when applied basally, and from 1.53±0.09 to 2.17±0.12 when applied to both compartments (Zhang et al., 2014).
An experimental compound targeting ENaC termed “compound A” dose-dependently increased ASL height in ASL-depleted cultures (absorptive mode analysis). Following exposure to cigarette smoke (1 2R4F cigarette, ISO smoking regimen), ASL decreased by approx. 4 µm within 30 min compared to air controls, and this could be prevented by a 2.5-h pre-treatment with 1 µM compound A. In the same cultures, CBF was significantly decreased by more than 1 Hz following cigarette smoke exposure, whereas pre-treatment with compound A completely prevented this (Åstrand et al., 2014).

Time scale:
ASL height of primary human airway epithelial cells dropped within 30 min of exposure to cigarette smoke (5 min, ca. 12 puffs at 1 puff every 30 s). ASL height stayed at that reduced level up until 70 min post-exposure. Significant decreases in CBF in cigarette smoke-exposed cultures were seen 3 h post-exposure (Xu et al., 2015).
Treatment of primary human bronchial epithelial cells from a cystic fibrosis patient with the G551D/ΔF508 genotype, grown as monolayer at the air-liquid interface, with the CFTR potentiator VX-770 (10 µM) for 72 h increased ASL height by approx. 25%, and treatment for 5 days more than doubled CBF (Van Goor et al., 2009).
Exposure of human bronchial epithelial cells to cigarette smoke decreased ASL height by approx. 4 µm within 30 min, whereas pre-treatment with 1 µM compound A prevented this decrease. When compound A was added 30 min after exposure to cigarette smoke, ASL height returned to normal levels significantly more quickly. In the same exposed cultures CBF was decreased by more than 1 Hz within 1 h (Åstrand et al., 2014).

Feedback loops:
Unknown

References:
Althaus, M. (2013). ENaC inhibitors and airway re-hydration in cystic fibrosis: state of the art. Curr. Mol. Pharmacol. 6, 3-12.
Åstrand, A.B., Hemmerling, M., Root, J., Wingren, C., Pesic, J., Johansson, E., et al. (2014). Linking increased airway hydration, ciliary beating, and mucociliary clearance through ENaC inhibition. Am. J. Physiol. Lung Cell. Mol. Physiol. 308, L22-L32.
Boucher, R. (2003). Regulation of airway surface liquid volume by human airway epithelia. Pflügers Arch. 445, 495-498.
Button, B., Cai, L.-H., Ehre, C., Kesimer, M., Hill, D.B., Sheehan, J.K., et al. (2012). A periciliary brush promotes the lung health by separating the mucus layer from airway epithelia. Science 337, 937-941.
Hollenhorst, M.I., Richter, K., and Fronius, M. (2011). Ion transport by pulmonary epithelia. Biomed. Res. Int. 2011, 174306.
Knowles, M.R., and Boucher, R.C. (2002). Mucus clearance as a primary innate defense mechanism for mammalian airways. J. Clin. Invest. 109, 571-577.
Mall, M.A. (2008). Role of cilia, mucus, and airway surface liquid in mucociliary dysfunction: lessons from mouse models. J. Aerosol Med. Pulm. Drug Deliv. 21, 13-24.
Matsui, H., Grubb, B.R., Tarran, R., Randell, S.H., Gatzy, J.T., Davis, C.W., et al. (1998). Evidence for periciliary liquid layer depletion, not abnormal ion composition, in the pathogenesis of cystic fibrosis airways disease. Cell 95, 1005-1015.
Tarran, R., Grubb, B., Parsons, D., Picher, M., Hirsh, A., Davis, C., et al. (2001). The CF salt controversy: in vivo observations and therapeutic approaches. Mol. Cell 8, 149-158.
Van Goor, F., Hadida, S., Grootenhuis, P.D.J., Burton, B., Cao, D., Neuberger, T., et al. (2009). Rescue of CF airway epithelial cell function in vitro by a CFTR potentiator, VX-770. Proc. Natl. Acad. Sci. U. S. A. 106, 18825-18830.
Widdicombe, J., and Widdicombe, J. (1995). Regulation of human airway surface liquid. Respir. Physiol. 99, 3-12.
Xu, X., Balsiger, R., Tyrrell, J., Boyaka, P.N., Tarran, R., and Cormet-Boyaka, E. (2015). Cigarette smoke exposure reveals a novel role for the MEK/ERK1/2 MAPK pathway in regulation of CFTR. Biochim. Biophys. Acta 1850, 1224-1232.
Zhang, S., Skinner, D., Hicks, S.B., Bevensee, M.O., Sorscher, E.J., Lazrak, A., et al. (2014). Sinupret Activates CFTR and TMEM16A-Dependent Transepithelial Chloride Transport and Improves Indicators of Mucociliary Clearance. PloS one 9, e104090.